Possible Mus musculus genes, matched automatically to the figure's text: Tnf, oh, Bax

Caption: AG treatment inhibits Akt phosphorylation via the PI3K; this inhibits IκBα phosphorylation and degradation, suppresses the translocation of p65, and, in turn, decreases the Bcl-2 and Bcl-xl expression, leading to apoptosis of NSCLC cells. AG treatment also inhibits LPS- or TNFα-induced NF-κB activation, sensitizing NSCLC cells to TNFα-induced apoptosis. In addition, AG treatment activates JNK, but inhibits ERK signaling, which finally leads to decreased cell survival.
Paper: Astragalin-induced cell death is caspase-dependent and enhances the susceptibility of lung cancer cells to tumor necrosis factor by inhibiting the NF-κB pathway. Minghui Chen, et al. Oncotarget. 2017 Apr 18;8(16):26941-26958. PMC5432309, Figure 11
Pathway figure: Astragalin-induced cell death is caspase-dependent and enhances the susceptibility of lung cancer cells to tumor necrosis factor by inhibiting the NFKB pathway
